alpha-EMGBL
KEGG compound C13714
Also called: 2-Ethyl-2-methyl-4-butyrolactone

## Properties
Formula: C7H12O2
Exact mass: 128.0837
Mol weight: 128.169

## Comment
beta-EMGBL

## Cross-references
CAS: 31004-76-9
PubChem: 586303
ChEBI: 35057
NIKKAJI: J345.134H
